Curated chemical-gene interactions, Comparative Toxicogenomics Database
Organism: Mus musculus

The compound results in increased expression of mRNA:
- Agrp (PMID 35569583)
- Fos (PMID 21813366)

The compound results in decreased expression of mRNA:
- Pomc (PMID 29092056)

Interactions in context:
- the compound inhibits the reaction [Oxygen results in increased expression of ATF6 protein] (PMID 32996202)
- 4-(6-bromo-1,3-benzodioxol-5-yl)-3a,4,5,9b-3H-cyclopenta(c)quinoline inhibits the reaction [the compound inhibits the reaction [Oxygen results in increased expression of ATF6 protein]] (PMID 32996202)
- [Phosphorus, Dietary co-treated with the compound] inhibits the reaction [Cisplatin results in increased expression of COL3A1 protein] (PMID 38795875)
- the compound inhibits the reaction [Oxygen results in increased expression of EIF2AK3 protein] (PMID 32996202)
- 4-(6-bromo-1,3-benzodioxol-5-yl)-3a,4,5,9b-3H-cyclopenta(c)quinoline inhibits the reaction [the compound inhibits the reaction [Oxygen results in increased expression of EIF2AK3 protein]] (PMID 32996202)
- the compound inhibits the reaction [Oxygen results in increased expression of ERN1 protein] (PMID 32996202)
- 4-(6-bromo-1,3-benzodioxol-5-yl)-3a,4,5,9b-3H-cyclopenta(c)quinoline inhibits the reaction [the compound inhibits the reaction [Oxygen results in increased expression of ERN1 protein]] (PMID 32996202)
- ESR1 affects the reaction [the compound results in increased expression of FOS mRNA] (PMID 21813366)
- 2-(2-amino-3-methoxyphenyl)-4H-1-benzopyran-4-one inhibits the reaction [the compound results in increased expression of FOS mRNA] (PMID 21813366)
- GPER1 affects the reaction [the compound results in increased expression of FOS mRNA] (PMID 21813366)
- RTKI cpd inhibits the reaction [the compound results in increased expression of FOS mRNA] (PMID 21813366)
- the compound inhibits the reaction [Ovalbumin results in decreased expression of FOXP3 mRNA] (PMID 35533451)
- bisphenol A inhibits the reaction [the compound inhibits the reaction [Ovalbumin results in decreased expression of FOXP3 mRNA]] (PMID 35533451)
- the compound inhibits the reaction [Ovalbumin results in increased expression of GATA3 mRNA] (PMID 35533451)
- bisphenol A inhibits the reaction [the compound inhibits the reaction [Ovalbumin results in increased expression of GATA3 mRNA]] (PMID 35533451)
- the compound inhibits the reaction [Ovalbumin results in decreased expression of IL10 protein] (PMID 35533451)
- bisphenol A inhibits the reaction [the compound inhibits the reaction [Ovalbumin results in decreased expression of IL10 protein]] (PMID 35533451)
- the compound inhibits the reaction [Ovalbumin results in increased expression of IL13 protein] (PMID 35533451)
- bisphenol A inhibits the reaction [the compound inhibits the reaction [Ovalbumin results in increased expression of IL13 protein]] (PMID 35533451)
- the compound inhibits the reaction [Ovalbumin results in increased expression of IL4 protein] (PMID 35533451)
- bisphenol A inhibits the reaction [the compound inhibits the reaction [Ovalbumin results in increased expression of IL4 protein]] (PMID 35533451)
- the compound inhibits the reaction [Ovalbumin results in increased expression of IL5 protein] (PMID 35533451)
- bisphenol A inhibits the reaction [the compound inhibits the reaction [Ovalbumin results in increased expression of IL5 protein]] (PMID 35533451)
- [Phosphorus, Dietary co-treated with the compound] inhibits the reaction [Cisplatin results in decreased expression of NFE2L2 protein] (PMID 38795875)
- [Phosphorus, Dietary co-treated with the compound] inhibits the reaction [Cisplatin results in increased expression of NLRP3 protein] (PMID 38795875)
- [Phosphorus, Dietary co-treated with the compound] inhibits the reaction [Cisplatin results in increased expression of RELA protein] (PMID 38795875)
- [Phosphorus, Dietary co-treated with the compound] inhibits the reaction [Cisplatin results in increased expression of TNF protein] (PMID 38795875)

Effects on cell and tissue processes:
- the compound inhibits the reaction [Oxygen results in increased apoptotic process], in Retina, Astrocytes, Cells, Cultured (PMID 32996202)
- the compound results in increased apoptotic process, in Insulin-Secreting Cells, Cells, Cultured (PMID 35461094)
- 4-(6-bromo-1,3-benzodioxol-5-yl)-3a,4,5,9b-3H-cyclopenta(c)quinoline inhibits the reaction [the compound inhibits the reaction [Oxygen results in increased apoptotic process]], in Retina, Astrocytes, Cells, Cultured (PMID 32996202)
- ESR1 protein affects the reaction [the compound results in increased apoptotic process], in Insulin-Secreting Cells, Cells, Cultured (PMID 35461094)
- the compound inhibits the reaction [Oxygen results in increased autophagy], in Retina, Astrocytes, Cells, Cultured (PMID 32996202)
- 4-(6-bromo-1,3-benzodioxol-5-yl)-3a,4,5,9b-3H-cyclopenta(c)quinoline inhibits the reaction [the compound inhibits the reaction [Oxygen results in increased autophagy]], in Retina, Astrocytes, Cells, Cultured (PMID 32996202)
- the compound results in decreased cell population proliferation, in Skin, Cell Line, Tumor (PMID 28947257)
- the compound inhibits the reaction [Oxygen results in decreased cellular metabolic process], in Retina, Astrocytes, Cells, Cultured (PMID 32996202)
- 4-(6-bromo-1,3-benzodioxol-5-yl)-3a,4,5,9b-3H-cyclopenta(c)quinoline inhibits the reaction [the compound inhibits the reaction [Oxygen results in decreased cellular metabolic process]], in Retina, Astrocytes, Cells, Cultured (PMID 32996202)
- [the compound co-treated with Phosphorus, Dietary] inhibits the reaction [Cisplatin results in increased collagen fibril organization], in Kidney (PMID 38795875)
- [Phosphorus, Dietary co-treated with the compound] inhibits the reaction [[Cisplatin affects creatinine metabolic process] which results in increased abundance of Creatinine], in Serum (PMID 38795875)
- the compound inhibits the reaction [[Oxygen affects endoplasmic reticulum calcium ion homeostasis] which results in increased export of Calcium], in Retina, Astrocytes, Cells, Cultured, Endoplasmic Reticulum (PMID 32996202)
- 4-(6-bromo-1,3-benzodioxol-5-yl)-3a,4,5,9b-3H-cyclopenta(c)quinoline inhibits the reaction [the compound inhibits the reaction [[Oxygen affects endoplasmic reticulum calcium ion homeostasis] which results in increased export of Calcium]], in Retina, Astrocytes, Cells, Cultured, Endoplasmic Reticulum (PMID 32996202)
- [the compound co-treated with Phosphorus, Dietary] inhibits the reaction [[Cisplatin results in increased lipid oxidation] which results in increased abundance of Malondialdehyde], in Kidney (PMID 38795875)
- the compound results in increased negative regulation of mitotic cell cycle, in Skin, Cell Line, Tumor (PMID 28947257)
- the compound inhibits the reaction [Ovalbumin results in increased positive regulation of eosinophil chemotaxis], in Nasal Mucosa (PMID 35533451)
- bisphenol A inhibits the reaction [the compound inhibits the reaction [Ovalbumin results in increased positive regulation of eosinophil chemotaxis]], in Nasal Mucosa (PMID 35533451)
- the compound inhibits the reaction [Ovalbumin results in increased positive regulation of lymphocyte chemotaxis], in Nasal Mucosa (PMID 35533451)
- bisphenol A inhibits the reaction [the compound inhibits the reaction [Ovalbumin results in increased positive regulation of lymphocyte chemotaxis]], in Nasal Mucosa (PMID 35533451)
- the compound inhibits the reaction [Ovalbumin results in increased positive regulation of neutrophil chemotaxis], in Nasal Mucosa (PMID 35533451)
- bisphenol A inhibits the reaction [the compound inhibits the reaction [Ovalbumin results in increased positive regulation of neutrophil chemotaxis]], in Nasal Mucosa (PMID 35533451)
- the compound inhibits the reaction [Ovalbumin results in increased positive regulation of T cell chemotaxis], in Nasal Mucosa (PMID 35533451)
- bisphenol A inhibits the reaction [the compound inhibits the reaction [Ovalbumin results in increased positive regulation of T cell chemotaxis]], in Nasal Mucosa (PMID 35533451)
- the compound inhibits the reaction [Oxygen affects regulation of inositol 1,4,5-trisphosphate-sensitive calcium-release channel activity], in Retina, Astrocytes, Cells, Cultured (PMID 32996202)
- 4-(6-bromo-1,3-benzodioxol-5-yl)-3a,4,5,9b-3H-cyclopenta(c)quinoline inhibits the reaction [the compound inhibits the reaction [Oxygen affects regulation of inositol 1,4,5-trisphosphate-sensitive calcium-release channel activity]], in Retina, Astrocytes, Cells, Cultured (PMID 32996202)

Compound: 1-(4-(6-bromobenzo(1,3)dioxol-5-yl)-3a,4,5,9b-tetrahydro-3H-cyclopenta(c)quinolin-8-yl)ethanone (MeSH C517943)
